cytoplasmic ribonucleoprotein granule
Organism: Homo sapiens
Source: HumanCellMap, localization

Members (152):
- ABCF3, ALG13, ANKHD1, ANKRD17, ASCC2, ASCC3, ATP6V1F, ATXN2, ATXN2L, BAG6, BYSL, CAPRIN1, CCDC124, CCDC43, CDV3, CNOT1, CNOT2, CNOT3, CPEB4, CSDE1, CTIF, CUEDC2, DCAF13, DDX3X, DHX29, DHX57, DNAJC21, EIF2A, EIF3A, EIF3C, EIF3G, EIF3L, EIF4B, EIF4E2, EIF4G2, EIF4H, EIF5B, EMC2, FAM120A, FAM120C, FKBP3, FMR1, FUBP3, FXR1, FXR2, G3BP1, G3BP2, GAR1, GCN1, GIGYF2
- GKAP1, GPBP1, GPBP1L1, HABP4, HBS1L, HDLBP, HELZ, IBTK, IGF2BP1, IGF2BP2, IGF2BP3, KRT6B, LARP1, LARP1B, LARP4, LARP4B, LSM12, LSM14A, LSM14B, LTV1, MAP3K20, MKRN2, MYLK, MYO19, NAP1L1, NAP1L4, NFX1, NOL7, NUFIP2, OLA1, OTUD4, PA2G4, PABPC1, PABPC4, PCBP2, PRKAR2A, PRKAR2B, PRRC2A, PRRC2B, PRRC2C, PSMD1, PUM1, PUM2, PYM1, R3HDM1, R3HDM2, RBM47, RBMS1, RC3H1, RC3H2
- RIOK1, RIOK3, RNF10, RPL23A, RPL4, RPL6, RPL7, RPL7L1, RPS10, RPS19BP1, RPS2, RPS20, RPS3, RPS3A, SCAPER, SECISBP2, SEMA4A, SERBP1, SLBP, SND1, SPATS2, SPATS2L, SRPK1, STAU1, STAU2, STRAP, SYNCRIP, TAB3, TDRD3, TOP3B, TRIM56, TRIP4, TSNAX, UBAP2, UBAP2L, UPF1, USP10, USP16, VMA22, WDR46, WIPI1, XRN1, YBX1, YTHDC2, YTHDF1, YTHDF2, YTHDF3, ZC3H15, ZC3H7A, ZC3H7B
- ZCCHC3, ZNF598